Thermodynamics of the reactions of 3-dehydroquinate dehydratase (EC 4.2.1.10), NIST TECRDB

3-dehydroquinate(aq) = 3-dehydroshikimate(aq) + H2O(l)
  Mitsuhashi S.; Davis B.D.; Biochim. Biophys. Acta; 15 54 (1954). Method: spectrophotometry. Buffer: potassium phosphate (0.033 mol dm-3).
  - K' 15, T 302.15 K, pH 7.4, rating C
3-dehydroquinate(aq) = 3-dehydroshikimate(aq) + H2O(l)
  02TEW/HAW Method: calorimetry.
  - T 298.15 K, pH 7.42, I 0.069 M, rating A